RHEA:60984: 16-hydroxyhexadecanoate + NAD(+) = 16-oxohexadecanoate + NADH + H(+)

Left side:
- 16-hydroxyhexadecanoate: CHEBI:55329; formula C16H31O3, charge -1; SMILES O=C([O-])CCCCCCCCCCCCCCCO
- NAD(+) [NAD(1−)]: CHEBI:57540; formula C21H26N7O14P2, charge -1; SMILES NC(=O)c1ccc[n+]([C@@H]2O[C@H](COP(=O)([O-])OP(=O)([O-])OC[C@H]3O[C@@H](n4cnc5c(N)ncnc54)[C@H](O)[C@@H]3O)[C@@H](O)[C@H]2O)c1
Right side:
- 16-oxohexadecanoate: CHEBI:144068; formula C16H29O3, charge -1; SMILES O=CCCCCCCCCCCCCCCC(=O)[O-]
- NADH [NADH(2−)]: CHEBI:57945; formula C21H27N7O14P2, charge -2; SMILES NC(=O)C1=CN([C@@H]2O[C@H](COP(=O)([O-])OP(=O)([O-])OC[C@H]3O[C@@H](n4cnc5c(N)ncnc54)[C@H](O)[C@@H]3O)[C@@H](O)[C@H]2O)C=CC1
- H(+) [hydron]: CHEBI:15378; formula H, charge 1; SMILES [H+]
Reaction SMILES (left to right): O=C([O-])CCCCCCCCCCCCCCCO.NC(=O)C1=CC=C[N+]([C@@H]2O[C@H](COP(=O)([O-])OP(=O)([O-])OC[C@H]3O[C@@H](N4C=NC5=C4N=CN=C5N)[C@H](O)[C@@H]3O)[C@@H](O)[C@H]2O)=C1>>[H]C(=O)CCCCCCCCCCCCCCC(=O)[O-].NC(=O)C1=CN([C@@H]2O[C@H](COP(=O)([O-])OP(=O)([O-])OC[C@H]3O[C@@H](N4C=NC5=C4N=CN=C5N)[C@H](O)[C@@H]3O)[C@@H](O)[C@H]2O)C=CC1.[H+]
Status: approved, chemically balanced.
Gene Ontology function: GO:0004022 alcohol dehydrogenase (NAD+) activity
Specific form of: a primary alcohol + NAD(+) = an aldehyde + NADH + H(+) (RHEA:10736)

Enzymes curated in Swiss-Prot (8 proteins, 5 organisms):
- Homo sapiens (Human): ADH1B, Alcohol dehydrogenase 1B (P00325; physiological direction left-to-right; experimental; PMID:6342669); ADH1C, Alcohol dehydrogenase 1C (P00326; physiological direction left-to-right; experimental; PMID:6342669); ADH7, All-trans-retinol dehydrogenase [NAD(+)] ADH7 (P40394; physiological direction left-to-right; experimental; PMID:9600267)
- Mus musculus (Mouse): Adh7, All-trans-retinol dehydrogenase [NAD(+)] ADH7 (Q64437; physiological direction left-to-right; by similarity)
- Pan troglodytes (Chimpanzee): ADH1B, Alcohol dehydrogenase 1B (Q5R1W2; physiological direction left-to-right; by similarity)
- Papio hamadryas (Hamadryas baboon): ADH1C, Alcohol dehydrogenase 1C (O97959; physiological direction left-to-right; by similarity); ADH1B, Alcohol dehydrogenase 1B (P14139; physiological direction left-to-right; by similarity)
- Rattus norvegicus (Rat): Adh7, All-trans-retinol dehydrogenase [NAD(+)] ADH7 (P41682; physiological direction left-to-right; by similarity)

Literature: PMID:9600267
